TLR6
Organism: Homo sapiens
Protein name: Toll-like receptor 6

Ligands in cell-cell communication lists:
ZG16B (Pancreatic adenocarcinoma up-regulated factor): listed by Cellinker (via LIANA), ConnectomeDB2025, ICELLNET v2, LIANA consensus, LRdb, NicheNet v2, OmniPath ligrecextra, Ramilowski 2015, connectomeDB2020, iTALK; Innate immune: TLR; secreted ligand; literature supported; PMID 20802527
APOB (Apolipoprotein B-100): listed by CellTalkDB, LIANA consensus, LRdb, NicheNet v2, OmniPath ligrecextra; PMID 32196115
CD14 (Monocyte differentiation antigen CD14): listed by CellTalkDB, Cellinker (via LIANA), LIANA consensus, LRdb, OmniPath ligrecextra; PMID 32196115, 23350913
IRAK4 (Interleukin-1 receptor-associated kinase 4): listed by CellTalkDB, LIANA consensus, LRdb, OmniPath ligrecextra; PMID 32196115
CD36 (Platelet glycoprotein 4): listed by LRdb, OmniPath ligrecextra; PMID 20037584
24-Epibrassinolide: listed by MetaLinksDB; metabolite binding; score 360
ADP: listed by MetaLinksDB; metabolite binding; score 360
Adenosine triphosphate: listed by MetaLinksDB; metabolite binding; score 562
Glycerol: listed by MetaLinksDB; metabolite binding; score 347
L-Fucose: listed by MetaLinksDB; metabolite binding; score 510
PG(16:0/18:0): listed by MetaLinksDB; metabolite binding; score 586
Polyethylene glycol: listed by MetaLinksDB; metabolite binding; score 457
Sodium: listed by MetaLinksDB; metabolite binding; score 378
VCAN (Versican core protein): listed by Cellinker (via LIANA)